Organism: Homo sapiens

Regulation collected from pathway and interaction resources:
- YAP1 (Transcriptional coactivator YAP1) activates [this gene product] [BioGRID, DIP, HINT, HPRD, IntAct, SIGNOR; PMID 32537835, 888800001052, 25751139, 25751140, 26592798, 24525233, 28960584, 30058229, 30903741, 31235263, 33961781, 36522189, 11358867, 23431053, 33358571]
- WWTR1 (WW domain-containing transcription regulator protein 1) activates [this gene product] [HINT, HPRD, HuRI, IntAct, SIGNOR, SPIKE; PMID 20972459, 33961781, 16189514, 31515488, 32296183, 23431053]
- E2F4 (Transcription factor E2F4) regulates transcription of [this gene product] [ARACNe-GTEx, HOCOMOCO, HTRIdb, RegNetwork, TRED, DoRothEA confidence B; PMID 17531812]
- hsa-miR-512-3p targets the mRNA of [this gene product] [ncRDeathDB; PMID 25591738]
- hsa-miR-512-5p targets the mRNA of [this gene product] [ncRDeathDB; PMID 25591738]
- Binding partners, no direction known: CCDC85B [HPRD, SPIKE; PMID 16189514]; CEP55 [HuRI, IntAct; PMID 21516116, 31515488, 32296183]; GOLGA2 [HINT, IntAct; PMID 26871637, 32296183]; HOMEZ [HINT, HuRI; PMID 26871637]; KRT40 [HINT, HuRI, IntAct; PMID 26871637, 32296183]; MTUS2 [HINT, HuRI, IntAct; PMID 26871637, 32296183]; TRAF1 [HINT, HuRI, IntAct; PMID 26871637, 32296183]; TRIM27 [BioGRID, HINT, HuRI, IntAct; PMID 33993634, 26871637, 32296183]; VGLL1 [HINT, HPRD, HuRI; PMID 10518497]; VGLL4 [HINT, IntAct; PMID 24525233, 33961781]; VTA1 [HuRI, IntAct; PMID 32296183]

Intercellular roles and location: intracellular
SIGNOR pathways: myCAF signaling in PDAC

Target: TEAD4
Identifier: Q15561
Protein name: Transcriptional enhancer factor TEF-3